MNXR136322: myristoyl-lysylphosphatidylglycerol synthesis

Reaction: diphosphate (MNXM11) + AMP (MNXM728294) + Myristoyllysylphophatidylglycerol (MNXM8895) = L-lysine (MNXM1364268) + Phosphatidylglycerol ditetradecanoyl (MNXM145672) + ATP (MNXM3)
Not balanced or not checked.
Compounds:
- diphosphate (MNXM11; chebi:33019), HO7P2, charge -3, SMILES [H]OP(=O)([O-])OP(=O)([O-])[O-]
- AMP (MNXM728294; chebi:456215), C10H12N5O7P, charge -2, SMILES NC1=NC=NC2=C1N=CN2[C@@H]1O[C@H](COP(=O)([O-])[O-])[C@@H](O)[C@H]1O
- Myristoyllysylphophatidylglycerol (MNXM8895; seedM:cpd15783)
- L-lysine (MNXM1364268; chebi:32551), C6H15N2O2, charge 1, SMILES [NH3+]CCCC[C@H]([NH3+])C(=O)[O-]
- Phosphatidylglycerol ditetradecanoyl (MNXM145672; seedM:cpd15536)
- ATP (MNXM3; chebi:30616), C10H12N5O13P3, charge -4, SMILES NC1=NC=NC2=C1N=CN2[C@@H]1O[C@H](COP(=O)([O-])OP(=O)([O-])OP(=O)([O-])[O-])[C@@H](O)[C@H]1O

The same reaction in each source database:
- ModelSEED rxn10326 (myristoyl-lysylphosphatidylglycerol synthesis): ATP + L-Lysine + Phosphatidylglycerol ditetradecanoyl = PPi + AMP + H+ + Myristoyllysylphophatidylglycerol
